ttll6 (ZFIN:ZDB-GENE-080107-1)
GO-CAM causal activity model. Organism: Danio rerio.

Annotated activities:
- ttll6 acts causally upstream of or within axoneme assembly [PMID 22246503]
- ttll6 acts causally upstream of or within cilium movement [PMID 21262966]
- ttll6 has tubulin-glutamic acid ligase activity [PMID 21262966]
Other statements:
- ttll6 (located in cilium) [PMID 21262966]